EC 3.4.13.18: cytosol nonspecific dipeptidase (BRENDA) (part 2 of 2)
Reaction: hydrolysis of dipeptides, preferentially hydrophobic dipeptides including prolyl amino acids

KM:
- 0.016 mM for Lys-Pro-p-nitroanilide (wild type enzyme); Homo sapiens [Lee 2006]
- 0.023 mM for Leu-Pro-p-nitroanilide (wild type enzyme); Homo sapiens [Lee 2006]
- 0.027 mM for Arg-Pro-p-nitroanilide (wild type enzyme); Homo sapiens [Lee 2006]
- 0.029 mM for Met-Pro-p-nitroanilide (wild type enzyme); Homo sapiens [Lee 2006]
- 0.12 mM for Ala-Pro-p-nitroanilide; Homo sapiens [Chen 2004]
- 0.127 mM for Ala-Pro-p-nitroanilide (wild type enzyme); Homo sapiens [Lee 2006]
- 0.238 mM for Ser-Pro-p-nitroanilide (wild type enzyme); Homo sapiens [Lee 2006]
- 0.25 mM for L-Leu-L-Phe; Escherichia coli [Patterson 1973]
- 0.25 mM for Leu-Leu (tumor enzyme); Mus musculus, Escherichia coli [Patterson 1973]
- 0.27 mM for Arg-Pro-p-nitroanilide (mutant enzyme H859A); Homo sapiens [Lee 2006]
- 0.28 mM for Ala-Leu (tumor enzyme); Mus musculus [Patterson 1973]
- 0.29 mM for Met-Leu; Escherichia coli [Patterson 1973]
- 0.31 mM for Arg-Pro-p-nitroanilide; Homo sapiens [Chen 2004]
- 0.325 mM for Met-Pro-p-nitroanilide (mutant enzyme H859A); Homo sapiens [Lee 2006]
- 0.33 mM for Leu-Gly (tumor enzyme); Mus musculus [Patterson 1973]
- 0.348 mM for Leu-Pro-p-nitroanilide (mutant enzyme H859A); Homo sapiens [Lee 2006]
- 0.39 mM for Leu-Pro-p-nitroanilide (mutant enzyme F822A); Homo sapiens [Lee 2006]
- 0.4 mM for Ala-Leu; Mus musculus [Hayman 1971]
- 0.44 mM for Ala-Leu (Tris buffer); Platyrrhini [Das 1973]
- 0.47 mM for Pro-Ala (at pH 8.0 and 9.2); Homo sapiens [Priestman 1985]
- 0.48 mM for Gly-Pro-p-nitroanilide; Homo sapiens [Chen 2004]
- 0.507 mM for Lys-Pro-p-nitroanilide (mutant enzyme H859A); Homo sapiens [Lee 2006]
- 0.528 mM for Gly-Pro-p-nitroanilide (wild type enzyme); Homo sapiens [Lee 2006]
- 0.79 mM for Gly-Leu (at pH 8.0 and 9.2); Homo sapiens [Priestman 1985]
- 0.988 mM for Met-Pro-p-nitroanilide (mutant enzyme F822A); Homo sapiens [Lee 2006]
- 1 mM for Ala-Leu (phosphate buffer); Platyrrhini [Das 1973]
- 1.25 mM for Leu-Gly; Mycolicibacterium phlei [Plancot 1972]
- 1.358 mM for Lys-Pro-p-nitroanilide (mutant enzyme F822A); Homo sapiens [Lee 2006]
- 1.42 mM for Ala-Ala-p-nitroanilide; Homo sapiens [Chen 2004]
- 1.495 mM for Ala-Pro-p-nitroanilide (mutant enzyme F822A); Homo sapiens [Lee 2006]
- 1.673 mM for Arg-Pro-p-nitroanilide (mutant enzyme F822A); Homo sapiens [Lee 2006]
- 10 mM for Gly-Ile (phosphate buffer); Platyrrhini [Das 1973]
- 10 mM for Gly-Leu (phosphate buffer); Platyrrhini [Das 1973]
- 10 mM for Gly-Phe (phosphate buffer); Platyrrhini [Das 1973]
- 10.1 mM for Pro-Val (pH 7.8, 37°C, erythrocyte lysate from patients with prolidase (EC 3.4.13.9) deficiency, activated by 0.1 mM MnCl2); Homo sapiens [Wang 2004]
- 10.6 mM for Gly-L-Leu; Platyrrhini [Das 1972]
- 11.81 mM for Pro-Met (in 50 mM Tris-HCl buffer (pH 7.8) with 2 mM or 20 mM MnCl2, at 37°C); Homo sapiens [Uramatsu 2007]
- 13.2 mM for Pro-Gly (in 50 mM Tris-HCl buffer (pH 7.8) with 2 mM or 20 mM MnCl2, at 37°C); Homo sapiens [Uramatsu 2007]
- 13.2 mM for Pro-Gly (in 50 mM Tris-HCl buffer (pH 7.8) with 2 mM or 20 mM MnCl2, at 37°C, in the presence of 10 mM L-methionine); Homo sapiens [Uramatsu 2007]
- 13.24 mM for Pro-Met (in 50 mM Tris-HCl buffer (pH 7.8) with 2 mM or 20 mM MnCl2, at 37°C, in the presence of 10 mM L-methionine); Homo sapiens [Uramatsu 2007]
- 13.8 mM for Pro-Gly (pH 7.8, 37°, erythrocyte lysate from healthy patients, activated by 0.1 mM MnCl2); Homo sapiens [Wang 2004]
- 14.7 mM for Pro-Val (pH 7.8, 37°C, erythrocxyte lysate from healthy patients, activated by 20 mM Gly); Homo sapiens [Wang 2004]
- 15.1 mM for Pro-Gly (pH 7.8, 37°, erythrocyte lysate from healthy patients, activated by 20 mM Gly); Homo sapiens [Wang 2004]
- 15.58 mM for Pro-Met (in 50 mM Tris-HCl buffer (pH 7.8) with 2 mM or 20 mM MnCl2, at 37°C, in the presence of 50 mM L-methionine); Homo sapiens [Uramatsu 2007]
- 15.85 mM for Pro-Gly (in 50 mM Tris-HCl buffer (pH 7.8) with 2 mM or 20 mM MnCl2, at 37°C, in the presence of 50 mM L-methionine); Homo sapiens [Uramatsu 2007]
- 16.7 mM for Pro-Gly (pH 7.8, 37°, erythrocyte lysate from patients with prolidase (EC 3.4.13.9) deficiency, activated by 20 mM Gly); Homo sapiens [Wang 2004]
- 17.3 mM for Pro-Val (pH 7.8, 37°C, erythrocyte lysate from healthy patients, activated by 0.1 mM MnCl2 and 20 mM Gly); Homo sapiens [Wang 2004]
- 17.6 mM for Pro-Met (pH 7.8, 37°C, erythrocyte lysate from healthy patients, without activating compound); Homo sapiens [Wang 2004]
- 18.2 mM for Pro-Gly (pH 7.8, 37°, erythrocyte lysate from patients with prolidase (EC 3.4.13.9) deficiency, without activating compound); Homo sapiens [Wang 2004]
- 19.1 mM for Pro-Met (pH 7.8, 37°C, erythrocyte lysate from healthy patients, activated by 0.1 mM MnCl2); Homo sapiens [Wang 2004]
- 19.1 mM for Pro-Val (in 50 mM Tris-HCl buffer (pH 7.8) with 2 mM or 20 mM MnCl2, at 37°C); Homo sapiens [Uramatsu 2007]
- 19.54 mM for Pro-Val (in 50 mM Tris-HCl buffer (pH 7.8) with 2 mM or 20 mM MnCl2, at 37°C, in the presence of 10 mM L-methionine); Homo sapiens [Uramatsu 2007]
- 2 mM for Gly-L-Lys; Escherichia coli [Patterson 1973]
- 2.05 mM for Asp-Pro-p-nitroanilide; Homo sapiens [Chen 2004]
- 2.219 mM for Ala-Pro-p-nitroanilide (mutant enzyme V833A); Homo sapiens [Lee 2006]
- 2.249 mM for Ser-Pro-p-nitroanilide (mutant enzyme F822A); Homo sapiens [Lee 2006]
- 2.397 mM for Ala-Pro-p-nitroanilide (mutant enzyme Y844A); Homo sapiens [Lee 2006]
- 2.4 mM for Gly-Phe (Tris buffer); Platyrrhini [Das 1973]
- 2.668 mM for Asp-Pro-p-nitroanilide (wild type enzyme); Homo sapiens [Lee 2006]
- 2.72 mM for Ala-Pro-p-nitroanilide (mutant enzyme H859A); Homo sapiens [Lee 2006]
- 2.731 mM for Gly-Pro-p-nitroanilide (mutant enzyme H859A); Homo sapiens [Lee 2006]
- 2.74 mM for Gly-Leu (Tris buffer); Platyrrhini [Das 1973]
- 20 mM for Gly-L-Val; Platyrrhini [Das 1972]
- 21 mM for D-Leu-Gly; Mycolicibacterium phlei [Plancot 1972]
- 21 mM for Gly-L-Ile; Platyrrhini [Das 1972]
- 22 mM for Gly-L-Ala; Mus musculus [Hayman 1971]
- 22.3 mM for Pro-Met (in 50 mM Tris-HCl buffer (pH 7.8) with 2 mM or 20 mM MnCl2, at 37°C, in the presence of 10 mM D,L-homocysteine); Homo sapiens [Uramatsu 2007]
- 23.57 mM for Pro-Gly (in 50 mM Tris-HCl buffer (pH 7.8) with 2 mM or 20 mM MnCl2, at 37°C, in the presence of 10 mM D,L-homocysteine); Homo sapiens [Uramatsu 2007]
- 24.69 mM for Pro-Val (in 50 mM Tris-HCl buffer (pH 7.8) with 2 mM or 20 mM MnCl2, at 37°C, in the presence of 50 mM L-methionine); Homo sapiens [Uramatsu 2007]
- 26 mM for Pro-Val (pH 7.8, 37°C, erythrocyte lysate from healthy patients, without activating compound); Homo sapiens [Wang 2004]
- 26.9 mM for Pro-Gly (pH 7.8, 37°, erythrocyte lysate from healthy patients, without activating compound); Homo sapiens [Wang 2004]
- 28.6 mM for Pro-Val (pH 7.8, 37°C, erythrocxyte lysate from healthy patients, activated by 0.1 mM MnCl2); Homo sapiens [Wang 2004]
- 29 mM for Gly-L-Asn (tumor enzyme); Mus musculus [Patterson 1973]
- 3.16 mM for Gly-L-Leu; Homo sapiens [Gruendig 1973]
- 3.2 mM for Pro-Val (pH 7.8, 37°C, erythrocyte lysate from patients with prolidase (EC 3.4.13.9) deficiency, activated by 20 mM Gly); Homo sapiens [Wang 2004]
- 3.3 mM for Ala-Gly; Mycolicibacterium phlei [Plancot 1972]
- 3.6 mM for Gly-Val (Tris buffer); Platyrrhini [Das 1973]
- 4.2 mM for Pro-Met (pH 7.8, 37°C, erythrocyte lysate from patients with prolidase (EC 3.4.13.9) deficiency, activated by 20 mM Gly); Homo sapiens [Wang 2004]
- 4.4 mM for Gly-Ile (Tris buffer); Platyrrhini [Das 1973]
- 4.599 mM for Gly-Pro-p-nitroanilide (mutant enzyme F822A); Homo sapiens [Lee 2006]
- 4.9-5.2 mM for Pro-Leu; Lactobacillus helveticus [Shao 1997]
- 45.6 mM for Pro-Val (in 50 mM Tris-HCl buffer (pH 7.8) with 2 mM or 20 mM MnCl2, at 37°C, in the presence of 10 mM D,L-homocysteine); Homo sapiens [Uramatsu 2007]
- 46.78 mM for Pro-Met (in 50 mM Tris-HCl buffer (pH 7.8) with 2 mM or 20 mM MnCl2, at 37°C, in the presence of 50 mM D,L-homocysteine); Homo sapiens [Uramatsu 2007]
- 5 mM for carnosine; Sus scrofa [Lenney 1990b]
- 5 mM for Pro-Met (pH 7.8, 37°C, erythrocyte lysate from patients with prolidase (EC 3.4.13.9) deficiency, activated by 0.1 mM MnCl2 and 20 mM Gly); Homo sapiens [Wang 2004]
- 5.5 mM for Pro-Val (pH 7.8, 37°C, erythrocyte lysate from patients with prolidase (EC 3.4.13.9) deficiency, activated by 0.1 mM MnCl2 and 20 mM Gly); Homo sapiens [Wang 2004]
- 56.33 mM for Pro-Gly (in 50 mM Tris-HCl buffer (pH 7.8) with 2 mM or 20 mM MnCl2, at 37°C, in the presence of 50 mM D,L-homocysteine); Homo sapiens [Uramatsu 2007]
- 6.8 mM for Pro-Gly (pH 7.8, 37°, erythrocyte lysate from healthy patients, activated by 0.1 mM MnCl2 and 20 mM Gly); Homo sapiens [Wang 2004]
- 7.462 mM for Ser-Pro-p-nitroanilide (mutant enzyme H859A); Homo sapiens [Lee 2006]
- 7.9 mM for Pro-Val (pH 7.8, 37°C, erythrocyte lysate from patients with prolidase (EC 3.4.13.9) deficiency, without activating compound); Homo sapiens [Wang 2004]
- 75.2 mM for Pro-Val (in 50 mM Tris-HCl buffer (pH 7.8) with 2 mM or 20 mM MnCl2, at 37°C, in the presence of 50 mM D,L-homocysteine); Homo sapiens [Uramatsu 2007]
- 8 mM for Gly-Val (phosphate buffer); Platyrrhini [Das 1973]
- 8.1 mM for Pro-Met (pH 7.8, 37°C, erythrocyte lysate from patients with prolidase (EC 3.4.13.9) deficiency, without activating compound); Homo sapiens [Wang 2004]
- 8.35 mM for Pro-Met (pH 7.8, 37°C, erythrocyte lysate from healthy patients, activated by 20 mM Gly); Homo sapiens [Wang 2004]
- 8.6 mM for Pro-Gly (pH 7.8, 37°, erythrocyte lysate from patients with prolidase (EC 3.4.13.9) deficiency, activated by 0.1 mM MnCl2 and 20 mM Gly); Homo sapiens [Wang 2004]
- 9.7 mM for Pro-Gly (pH 7.8, 37°, erythrocyte lysate from patients with prolidase (EC 3.4.13.9) deficiency, activated by 0.1 mM MnCl2); Homo sapiens [Wang 2004]
- 9.7 mM for Pro-Met (pH 7.8, 37°C, erythrocyte lysate from patients with prolidase (EC 3.4.13.9) deficiency, activated by 0.1 mM MnCl2); Homo sapiens [Wang 2004]
- 9.9 mM for Pro-Met (pH 7.8, 37°C, erythrocyte lysate from healthy patients, activated by 0.1 mM MnCl2 and 20 mM Gly); Homo sapiens [Wang 2004]

kcat:
- 0.1 s-1 for Leu-Pro-p-nitroanilide (mutant enzyme F822A); Homo sapiens [Lee 2006]
- 0.1 s-1 for Ser-Pro-p-nitroanilide (mutant enzyme F822A); Homo sapiens [Lee 2006]
- 0.2 s-1 for Ala-Pro-p-nitroanilide (mutant enzyme F822A); Homo sapiens [Lee 2006]
- 0.2 s-1 for Ala-Pro-p-nitroanilide (mutant enzyme Y844A); Homo sapiens [Lee 2006]
- 0.2 s-1 for Gly-Pro-p-nitroanilide (mutant enzyme F822A); Homo sapiens [Lee 2006]
- 0.2 s-1 for Lys-Pro-p-nitroanilide (mutant enzyme F822A); Homo sapiens [Lee 2006]
- 0.3 s-1 for Met-Pro-p-nitroanilide (mutant enzyme F822A); Homo sapiens [Lee 2006]
- 0.4 s-1 for Arg-Pro-p-nitroanilide (mutant enzyme F822A); Homo sapiens [Lee 2006]
- 0.7 s-1 for Ala-Ala-p-nitroanilide; Homo sapiens [Chen 2004]
- 0.9 s-1 for Asp-Pro-p-nitroanilide (wild type enzyme); Homo sapiens [Lee 2006]
- 1 s-1 for Ala-Pro-p-nitroanilide (mutant enzyme V833A); Homo sapiens [Lee 2006]
- 1.2 s-1 for Arg-Pro-p-nitroanilide (mutant enzyme H859A); Homo sapiens [Lee 2006]
- 1.4 s-1 for Gly-Pro-p-nitroanilide (mutant enzyme H859A); Homo sapiens [Lee 2006]
- 1.6 s-1 for Asp-Pro-p-nitroanilide; Homo sapiens [Chen 2004]
- 10700 s-1 for Gly-Ile (phosphate buffer); Platyrrhini [Das 1973]
- 10900 s-1 for Gly-Leu (phosphate buffer); Platyrrhini [Das 1973]
- 1190 s-1 for Ala-Leu (phosphate buffer); Platyrrhini [Das 1973]
- 12.8 s-1 for Arg-Pro-p-nitroanilide; Homo sapiens [Chen 2004]
- 13 s-1 for Ser-Pro-p-nitroanilide (mutant enzyme H859A); Homo sapiens [Lee 2006]
- 14 s-1 for Arg-Pro-p-nitroanilide (wild type enzyme); Homo sapiens [Lee 2006]
- 15 s-1 for Met-Pro-p-nitroanilide (wild type enzyme); Homo sapiens [Lee 2006]
- 19 s-1 for Ser-Pro-p-nitroanilide (wild type enzyme); Homo sapiens [Lee 2006]
- 2.4 s-1 for Lys-Pro-p-nitroanilide (mutant enzyme H859A); Homo sapiens [Lee 2006]
- 20400 s-1 for Gly-Phe (phosphate buffer); Platyrrhini [Das 1973]
- 21400 s-1 for Gly-Val (Tris buffer); Platyrrhini [Das 1973]
- 22 s-1 for Ala-Pro-p-nitroanilide (wild type enzyme); Homo sapiens [Lee 2006]
- 23000 s-1 for Gly-Ile (Tris buffer); Platyrrhini [Das 1973]
- 23100 s-1 for Gly-Leu (Tris buffer); Platyrrhini [Das 1973]
- 25 s-1 for Gly-Pro-p-nitroanilide (wild type enzyme); Homo sapiens [Lee 2006]
- 3 s-1 for Met-Pro-p-nitroanilide (mutant enzyme H859A); Homo sapiens [Lee 2006]
- 3.2 s-1 for Lys-Pro-p-nitroanilide (wild type enzyme); Homo sapiens [Lee 2006]
- 3.8 s-1 for Leu-Pro-p-nitroanilide (mutant enzyme H859A); Homo sapiens [Lee 2006]
- 33300 s-1 for Ala-Ile; Mus musculus [Hayman 1971]
- 40 s-1 for Ala-Pro-p-nitroanilide; Homo sapiens [Chen 2004]
- 43.3 s-1 for Ala-Gly; Mus musculus [Hayman 1971]
- 62 s-1 for Gly-Pro-p-nitroanilide; Homo sapiens [Chen 2004]
- 6510 s-1 for Ala-Leu (Tris buffer); Platyrrhini [Das 1973]
- 7 s-1 for Leu-Pro-p-nitroanilide (wild type enzyme); Homo sapiens [Lee 2006]
- 7450 s-1 for Gly-Val (phosphate buffer); Platyrrhini [Das 1973]
- 8 s-1 for Ala-Pro-p-nitroanilide (mutant enzyme H859A); Homo sapiens [Lee 2006]
- 8190 s-1 for Gly-Phe (phosphate buffer); Platyrrhini [Das 1973]

Specific activity:
- radiochemical assay; Homo sapiens [Karim 1980]
- 0.0346 µmol/min/mg (specific activity in intestinal mucosa); Abramis brama, Perca fluviatilis, Sander lucioperca [Gelman 2003]
- 3-8 µmol/min/mg; Homo sapiens [Chen 2004]
- 760 µmol/min/mg; Escherichia coli [Patterson 1976a]

Function:
- physiological function (CNDP2 null mutants are homozygous viable, morphologically normal and fertile. Only one of the two predicted CNDP2 isoforms is expressed throughout the different tissues tested. CNDP2 is associated with multiple sites in the salivary gland polytene chromosomes); Drosophila melanogaster [Andreyeva 2019]

Localisation:
- cell membrane (minor amount); Lactococcus cremoris [Booth 1990]
- cytoplasm; Homo sapiens, Drosophila melanogaster [Lee 2006, Andreyeva 2019]
- cytosol; Sus scrofa, Lactococcus cremoris, Homo sapiens, Rattus norvegicus [Lenney 1990b, Booth 1990, Zhang 2006, Uramatsu 2007, Gromova 2006]
- membrane; Homo sapiens [Gruendig 1973]
- nucleus; Drosophila melanogaster [Andreyeva 2019]
- soluble; Homo sapiens [Chen 2004]

Source tissue:
- adrenal gland; Homo sapiens, Rattus norvegicus [Myara 1987]
- aorta (normal and from patients with aortic aneurysms); Homo sapiens [Gacko 1998]
- ascites tumor cell; Mus musculus [Patterson 1973, Hayman 1971]
- ascites tumor cell (Ehrlich Lettre); Mus musculus [Patterson 1976b]
- brain; Sus scrofa, Rattus norvegicus, Homo sapiens [Sarid 1962, Lenney 1990b, Kunze 1986, Myara 1987]
- cerebellum; Homo sapiens, Rattus norvegicus [Myara 1987]
- colon; Homo sapiens, Rattus norvegicus [Myara 1987]
- duodenum; Homo sapiens, Rattus norvegicus [Myara 1987]
- erythrocyte; Homo sapiens [Mikasa 1985, Uramatsu 2007]
- erythrocyte (lysate); Homo sapiens [Wang 2004]
- heart; Homo sapiens, Rattus norvegicus [Myara 1987]
- HEK-293 cell; Homo sapiens [Jansen 2015]
- Hep-G2 cell; Homo sapiens [Myara 1993]
- hepatoma cell; Homo sapiens [Zhang 2006]
- ileum; Homo sapiens, Rattus norvegicus [Myara 1987]
- intestinal mucosa; Sus scrofa [Noren 1973]
- intestinal mucosa (enzyme activity increases steadily during digestion and rapidly disappears after completion); Perca fluviatilis [Gelman 2003]
- intestinal mucosa (temperature characteristics and seasonal changes in enzyme activity); Abramis brama, Sander lucioperca [Gelman 2003]
- jejunum; Homo sapiens, Rattus norvegicus [Myara 1987]
- kidney; Sus scrofa, Homo sapiens, Rattus norvegicus, Bos taurus [Nordwig 1973, Sarid 1962, Lenney 1990a, Lenney 1990b, Priestman 1985, Myara 1987, Hanck 1970, Mayer 1973, Akrawi 1976, Akrawi 1977]
- liver; Sus scrofa, Homo sapiens, Rattus norvegicus [Lenney 1990b, Myara 1987, Zhang 2006]
- lung; Homo sapiens, Rattus norvegicus [Myara 1987]
- lung (weak expression); Homo sapiens [Zhu 2005]
- milk; Homo sapiens [Gruendig 1973]
- mucosa; Rattus norvegicus [Gromova 2006]
- pancreas; Homo sapiens, Rattus norvegicus [Myara 1987]
- pancreas (predominantly expressed in testis and pancreas); Homo sapiens [Zhu 2005]
- placenta (weak expression); Homo sapiens [Zhu 2005]
- plasma; Homo sapiens, Rattus norvegicus [Myara 1987]
- prostate gland; Homo sapiens [Masuda 1994]
- salivary gland; Drosophila melanogaster [Andreyeva 2019]
- skeletal muscle; Homo sapiens, Rattus norvegicus [Myara 1987]
- skin; Homo sapiens, Rattus norvegicus [Myara 1987]
- small intestine; Platyrrhini, Rattus norvegicus [Das 1973, Das 1972, Gromova 2006]
- spleen; Homo sapiens, Rattus norvegicus [Myara 1987]
- stomach; Homo sapiens, Rattus norvegicus [Myara 1987]
- T-lymphocyte; Homo sapiens [Karim 1980]
- testis (predominantly expressed in testis and pancreas, 5fold higher expression level in human adult than that in fetal testes); Homo sapiens [Zhu 2005]

Variants:
- F822A (decreased activity); Homo sapiens [Lee 2006]
- H859A (decreased activity); Homo sapiens [Lee 2006]
- V833A (decreased activity); Homo sapiens [Lee 2006]
- Y844A (decreased activity); Homo sapiens [Lee 2006]

Subunits:
- x * 103000, calculated from sequence; Homo sapiens [Zhu 2005]
- x * 54200, calculated; Porphyromonas gingivalis [Aoki 2012]
- x * 57000, SDS-PAGE; Mus musculus [Patterson 1976b]
- dimer (2 * 45000, SDS-PAGE); Mycolicibacterium phlei [Plancot 1972]
- dimer (2 * 53000, SDS-PAGE); Escherichia coli [Patterson 1976a]
- dimer (2 * 54000, SDS-PAGE); Platyrrhini [Das 1973]
- homodimer (2 * 105000, His-tagged enzyme, SDS-PAGE); Homo sapiens [Lee 2006]
- tetramer (4 * 35000, SDS-PAGE); Saccharomyces cerevisiae [Roehm 1974]

Molecular weight:
- 100000 Da (gel filtration); Escherichia coli, Homo sapiens, Bos taurus [Patterson 1976a, Priestman 1985, Patterson 1973, Akrawi 1976]
- 103000 Da (x * 103000, calculated from sequence); Homo sapiens [Zhu 2005]
- 105000 Da (2 * 105000, His-tagged enzyme, SDS-PAGE); Homo sapiens [Lee 2006]
- 107000 Da (gel filtration); Platyrrhini [Das 1973]
- 130000 Da (gel filtration); Saccharomyces cerevisiae [Roehm 1974]
- 210000 Da (His-tagged enzyme, SDS-PAGE); Homo sapiens [Lee 2006]
- 35000 Da (4 * 35000, SDS-PAGE); Saccharomyces cerevisiae [Roehm 1974]
- 43800 Da (CPGL-B, calculated from amino acid sequence); Homo sapiens [Zhang 2006]
- 45000 Da (2 * 45000, SDS-PAGE); Mycolicibacterium phlei [Plancot 1972]
- 52800 Da (CPGL, calculated from amino acid sequence); Homo sapiens [Zhang 2006]
- 53000 Da (2 * 53000, SDS-PAGE); Escherichia coli [Patterson 1976a]
- 54000 Da (2 * 54000, SDS-PAGE); Platyrrhini [Das 1973]
- 54200 Da (x * 54200, calculated); Porphyromonas gingivalis [Aoki 2012]
- 57000 Da (x * 57000, SDS-PAGE); Mus musculus [Patterson 1976b]
- 63000 Da (prolinase II, gel filtration); Homo sapiens [Masuda 1994]
- 70000 Da (gel filtration); Sus scrofa [Lenney 1990b]
- 76800 Da (gel filtration); Homo sapiens [Gruendig 1973]
- 85000 Da (gel filtration); Mus musculus [Patterson 1976b, Patterson 1973, Hayman 1971]
- 85000 Da (prolinase I, gel filtration); Homo sapiens [Masuda 1994]
- 88000 Da (gel filtration); Mycolicibacterium phlei [Plancot 1972]

pH optimum:
- pI: 5.0; Sus scrofa [Lenney 1990b]
- pI: 5.4; Homo sapiens [Priestman 1985]
- pI: 6.3; Saccharomyces cerevisiae [Roehm 1974]
- 6-6.5; Lactobacillus helveticus [Shao 1997]
- 7.5-8 (prolinase II); Homo sapiens [Masuda 1994]
- 7.75-8.25 (prolinase I); Homo sapiens [Masuda 1994]
- 7.8 (Gly-L-Leu, Gly-L-Val, Gly-L-Ile); Platyrrhini [Das 1972]
- 7.8-8.3; Saccharomyces cerevisiae, Homo sapiens [Roehm 1974, Gruendig 1973]
- 8; Escherichia coli [Patterson 1976a, Patterson 1973]
- 8.3; Mus musculus [Patterson 1976b, Hayman 1971]
- 8.3 (ascites tumor enzyme); Mus musculus [Patterson 1973]
- 8.75 (pI 4,25); Bos taurus [Akrawi 1976]
- 8.8 (carnosine); Sus scrofa [Lenney 1990b]
- 9.5; Mycolicibacterium phlei [Plancot 1972]

pH range:
- 6.5-8.3 (about 35% of activity maximum at pH 6,5, activity maximum at pH 7.8-8.3); Saccharomyces cerevisiae [Roehm 1974]

Temperature optimum:
- 37 °C (assay at); Mycolicibacterium phlei [Plancot 1972]
- 40 °C (assay at); Escherichia coli [Patterson 1976a]
- 45-50 °C; Homo sapiens, Lactobacillus helveticus [Gruendig 1973, Shao 1997]

pI:
- 5.62 (calculated from sequence); Homo sapiens [Zhu 2005]

pH stability:
- 6 (6 h, 80% loss of activity, ascites tumor enzyme); Mus musculus [Patterson 1973]
- 6.2-9 (6 h stable); Escherichia coli [Patterson 1973]
- 6.7 (6 h, 80% loss of activity, mouse ascites tumor enzyme); Mus musculus [Patterson 1973]
- 7 (6 h, 25-30% loss of activity, mouse ascites tumor enzyme); Mus musculus [Patterson 1973]
- 7-10 (most stable); Mycolicibacterium phlei [Plancot 1972]
- 7.3-8.3 (maximal stability at 50°C for 30 min); Sus scrofa [Lenney 1990b]
- 7.5-8.5 (stable); Mus musculus [Patterson 1976b]
- 8.1-8.3 (6 h, stable); Mus musculus [Patterson 1973]
- 8.9 (6 h, 25-30% loss of activity, mouse ascites tumor enzyme); Mus musculus [Patterson 1973]

Thermal stability:
- DTT stabilizes against heat inactivation; Sus scrofa [Lenney 1990b]
- Mn2+ stabilizes against heat inactivation; Homo sapiens, Sus scrofa [Lenney 1990a, Lenney 1990b]
- unstable at; Sander lucioperca [Gelman 2003]
- -10 °C (unstable at); Sander lucioperca [Gelman 2003]
- 30 °C (30 min: stable, 24 h: 40% loss of activity); Escherichia coli [Patterson 1976a]
- 50 °C (pH 7.3-8.3, 30 min, stable); Homo sapiens [Lenney 1990a]
- 53 °C (pH 7.4, about 65% loss of activity after 15 min); Homo sapiens [Priestman 1985]

Stability:
- addition of 2 mg/ml bovine serum albumin stabilizes the enzyme for assay for 5 min at 40°C; Mus musculus [Patterson 1976b]
- dialysis against distilled water causes high degree of inactivation; Saccharomyces cerevisiae [Roehm 1974]
- dilute solutions, 0.1 mg/ml in Tris buffer, pH 8.1, of the pure enzyme lose 20% of their activity on standing for one week at 4°C or 2 h at 40°C; Saccharomyces cerevisiae [Roehm 1974]
- DTT stabilizes; Homo sapiens, Sus scrofa [Lenney 1990a, Lenney 1990b]
- extremely unstable, even in presence of DTT; Platyrrhini [Das 1972]
- freezing and thawing without addition of glycerol causes 50% loss of activity; Saccharomyces cerevisiae [Roehm 1974]
- Mn2+ stabilizes; Sus scrofa [Lenney 1990b]
- stabilized to only a limited extent in the presence of 50%-saturated (NH4)2SO4 or 12.5% v/v glycerol; Platyrrhini [Das 1972]
- stable to 18 h dialysis, at 10°C against 0.02 M phosphate buffer, pH 7.3-8.3; Escherichia coli, Mus musculus [Patterson 1976a, Patterson 1973]
- sucrose is necessary for stability; Mus musculus [Patterson 1976b]
- very unstable in the absence of Mn2+ or Mg2+; Mycolicibacterium phlei [Plancot 1972]

Storage:
- -30°C, 0.02 M potassium phosphate, pH 8.2, 0.25 M sucrose, stable; Mus musculus, Escherichia coli [Patterson 1976b, Patterson 1973]
- -30°C, pH 7.5-8.5, 0.25 M sucrose, stable; Escherichia coli [Patterson 1976a]
- 4°C, lyophilized enzyme stable; Homo sapiens [Gruendig 1973]
- frozen, in presence of 25% v/v glycerol or 0.2 M sucrose, stable for months; Saccharomyces cerevisiae [Roehm 1974]

Cloning:
- expressed in Sf9 insect cells and 293-T cells; Homo sapiens [Lee 2006]
- expression in Escherichia coli; Lactobacillus helveticus, Porphyromonas gingivalis [Varmanen 1996, Aoki 2012]
- expression in Sf9 insect cells; Homo sapiens [Chen 2004]
- overexpression in baculovirus infected Sf9 cells; Homo sapiens [Chen 2004]

Purification:
- Ni-NTA column chromatography, Q-Sepharose column chromatography, and Superdex 200 HR gel filtration; Homo sapiens [Lee 2006]
- partial; Sus scrofa, Rattus norvegicus, Homo sapiens [Nordwig 1973, Kunze 1986, Gruendig 1973]
- prolinase I and II; Homo sapiens [Masuda 1994]
- strain B; Escherichia coli [Patterson 1976a]

Names used:
- carboxypeptidase of glutamate like-B; Homo sapiens [Zhang 2006]
- CG17337; Drosophila melanogaster [Andreyeva 2019]
- CNDP2; Drosophila melanogaster, Homo sapiens [Andreyeva 2019, Jansen 2015]
- CPGL; Homo sapiens [Zhang 2006]
- CPGL-B (isoform og CPLG lacking peptidase M20 enzymatic activity); Homo sapiens [Zhang 2006]
- DPP8; Homo sapiens [Chen 2004, Jiaang 2005, Lee 2006]
- DPP8-v3; Homo sapiens [Zhu 2005]
- EC 3.4.13.2 (formerly); Rattus norvegicus [Gromova 2006]
- EC 3.4.13.8 (formerly); Homo sapiens [Uramatsu 2007]
- glycyl-L-leucine dipeptidase; Abramis brama, Perca fluviatilis, Sander lucioperca, Rattus norvegicus [Gelman 2003, Gromova 2006]
- human cytosolic non-specific dipeptidase (prolinase and carnosinase activity reside in the same enzyme); Homo sapiens [Lenney 1990a]
- PepD; Porphyromonas gingivalis [Aoki 2012]
- prolinase; Homo sapiens [Uramatsu 2007]
- prolyl dipeptidase; Homo sapiens [Chen 2004, Lee 2006]

References:
[Nordwig 1973] Nordwig, A.; Mayer, H. The cleavage of prolyl peptides by kidney peptidases. Detection of a new peptidase capable of removing N-terminal proline (1973), Hoppe-Seyler's Z. Physiol. Chem., 354, 380-383.
[Sarid 1962] Sarid, S.; Berger, A.; Katchalski, E. Proline iminopeptidase. II. Purification and comparison with iminodipeptidase (prolidase) (1962), J. Biol. Chem., 237, 2207-2212.
[Masuda 1994] Masuda, S.; Watanabe, H.; Morioka, M.; Fujita, Y.; Ageta, T.; Kodama, H. Characteristics of partially purified prolidase and prolinase from the human prostate (1994), Acta Med. Okayama, 48, 173-179.
[Patterson 1976a] Patterson, E.K. A dipeptidase from Escherichia coli B (1976), Methods Enzymol., 45, 377-386.
[Patterson 1976b] Patterson, E.K. A dipeptidase from Ehrlich Lettre mouse ascites tumor cells (1976), Methods Enzymol., 45, 386-393.
[Lenney 1990a] Lenney, J.F. Human cytosolic carnosinase: evidence of identity with prolinase, a non-specific dipeptidase (1990), Biol. Chem. Hoppe-Seyler, 371, 167-171.
[Lenney 1990b] Lenney, J.F. Separation and characterization of two carnosine-splitting cytosolic dipeptidases from hog kidney (carnosinase and non-specific dipeptidase) (1990), Biol. Chem. Hoppe-Seyler, 371, 433-440.
[Priestman 1985] Priestman, D.A.; Butterworth, J. Prolinase and non-specific dipeptidase of human kidney (1985), Biochem. J., 231, 689-694.
[Patterson 1973] Patterson, E.K.; Gatmaitan, J.S.; Hayman, S. Substrate specificity and pH dependence of dipeptidases purified from Escherichia coli B and from mouse ascites tumor cells (1973), Biochemistry, 12, 3701-3709.
[Hayman 1971] Hayman, S.; Patterson, E.K. Purification and properties of a mouse ascites tumor dipeptidase, a metalloenzyme (1971), J. Biol. Chem., 246, 660-669.
[Kunze 1986] Kunze, N.; Kleinkauf, H.; Bauer, K. Characterization of two carnosine-degrading enzymes from rat brain. Partial purification and characterization of a carnosinase and a beta-alanyl-arginine hydrolase (1986), Eur. J. Biochem., 160, 605-613.
[Plancot 1972] Plancot, M.T.; Han, K.K. Purification and characterization of an intracellular dipeptidase from Mycobacterium phlei (1972), Eur. J. Biochem., 28, 327-333.
[Roehm 1974] Roehm, K.H. Properties of a highly purified dipeptidase (EC 3.4.13.?) from brewers yeast (1974), Hoppe-Seyler's Z. Physiol. Chem., 355, 675-686.
[Myara 1987] Myara, I.; Brosset, M.; Lemonnier, A. Tissue distribution of prolidase and prolinase activity in man and rat (1987), Med. Sci. Res., 15, 965-966.
[Das 1973] Das, M.; Radhakrishnan, A.N. Glycyl-L-leucine hydrolase, a versatile master dipeptidase from monkey small intestine (1973), Biochem. J., 135, 609-615.
[Noren 1973] Noren, O.; Sjoestroem, H.; Josefsson, L. Studies on a soluble dipeptidase from pig intestinal mucosa. I. Purification and specificity (1973), Biochim. Biophys. Acta, 327, 446-456.
[Gruendig 1973] Gruendig, C.A.; Hanson, H. Partial purification and properties of glycyl-L-leucine hydrolase (EC 3.4.3.2) from human milk (1973), Hoppe-Seyler's Z. Physiol. Chem., 354, 487-500.
[Karim 1980] Karim, A.; Kelley, G.J.C.; Murphy, R.F.; Elmore, D.T.; Bridges, J.M. Development of a radiochemical assay for glycyl-leucine dipeptidase in human B- and T-lymphocytes (1980), Biochem. Soc. Trans., 8, 438-439.
[Das 1972] Das, M.; Radhakrishnan, A.N. Substrate specificity of a highly active dipeptidase purified from monkey small intestine (1972), Biochem. J., 128, 463-465.
[Hanck 1970] Hanck, A.; Schreiner, A. N-(3,5-dicarboxy-4methyl-2-pyrrolylcarbonyl)aminosaeuren als moegliche Substrate fur Prolinase (1970), Hoppe-Seyler's Z. Physiol. Chem., 351, 90-94.
[Mayer 1973] Mayer, H.; Nordwig, A. The cleavage of prolyl peptides by kidney peptidases. Purification of iminodipeptidase (prolinase) (1973), Hoppe-Seyler's Z. Physiol. Chem., 354, 371-379.
[Akrawi 1976] Akrawi, A.F.; Bailey, G.S. Purification and specificity of prolyl dipeptidase from bovine kidney (1976), Biochim. Biophys. Acta, 422, 170-178.
[Akrawi 1977] Akrawi, A.F.; Bailey, G.S. The separation of prolyl dipeptidase from other dipeptidases of bovine kidney (1977), Biochem. Soc. Trans., 5, 272-274.
[Mikasa 1985] Mikasa, H.; Sasaki, K. Simultaneous measurement of prolidase and prolinase acitvities in erythrocytes using an isotachophoretic analyser (1985), J. Chromatogr., 343, 179-185.
[Booth 1990] Booth, M.; Donnelly, W.J.; Fhaolain, I.N.; Jennings, P.V.; O'Cuinn, G. Proline-specific peptidases of Streptococcus cremoris AM2 (1990), J. Dairy Res., 57, 79-88.
[Gacko 1998] Gacko, M.; Palka, J.; Worowska, A.; Glowinski, S. Activity of prolidase and prolinase in the wall of aortic aneurysm (1998), Bull. Pol. Acad. Sci. Biol. Sci., 46, 103-106.
[Myara 1993] Myara, I.; Cosson, C.; Pourci, M.L.; Moatti, N.; Lemmonier, A. Effect of ethanol on prolidase I and prolinase activity in the human hepatoma cell line Hep G2 (1993), Clin. Chim. Acta, 219, 195-197.
[Varmanen 1996] Varmanen, P.; Steele, J.; Palva, A. Characterization of a prolinase gene and its product and an adjacent ABC transporter gene from Lactobacillus helveticus (1996), Microbiology, 142, 809-816.
[Shao 1997] Shao, W.; Yueksel, G.Ue.; Dudley, E.G.; Parkin, K.L.; Steele, J.L. Biochemical and molecular characterization of PepR, a dipeptidase, from Lactobacillus helveticus CNRZ32 (1997), Appl. Environ. Microbiol., 63, 3438-3443.
[Gelman 2003] Gelman, A.; Kuz'mina, V.; Drabkin, V.; Glatman, L. Temperature dependent characteristics of intestinal glycyl-L-leucine dipeptidase in boreal zone fish (2003), Comp. Biochem. Physiol. B, 136, 323-329.
[Chen 2004] Chen, Y.S.; Chien, C.H.; Goparaju, C.M.; Hsu, J.T.; Liang, P.H.; Chen, X. Purification and characterization of human prolyl dipeptidase DPP8 in Sf9 insect cells (2004), Protein Expr. Purif., 35, 142-146.
[Zhu 2005] Zhu, H.; Zhou, Z.M.; Lu, L.; Xu, M.; Wang, H.; Li, J.M.; Sha, J.H. Expression of a novel dipeptidyl peptidase 8 (DPP8) transcript variant, DPP8-v3, in human testis (2005), Asian J. Androl., 7, 245-255.
[Jiaang 2005] Jiaang, W.T.; Chen, Y.S.; Hsu, T.; Wu, S.H.; Chien, C.H.; Chang, C.N.; Chang, S.P.; Lee, S.J.; Chen, X. Novel isoindoline compounds for potent and selective inhibition of prolyl dipeptidase DPP8 (2005), Bioorg. Med. Chem. Lett., 15, 687-691.
[Wang 2004] Wang, W.; Liu, G.; Yamashita, K.; Manabe, M.; Kodama, H. Characteristics of prolinase against various iminodipeptides in erythrocyte lysates from a normal human and a patient with prolidase deficiency (2004), Clin. Chem. Lab. Med., 42, 1102-1108.
[Zhang 2006] Zhang, P.; Chan, D.W.; Zhu, Y.; Li, J.J.; Ng, I.O.; Wan, D.; Gu, J. Identification of carboxypeptidase of glutamate like-B as a candidate suppressor in cell growth and metastasis in human hepatocellular carcinoma (2006), Clin. Cancer Res., 12, 6617-6625.
[Uramatsu 2007] Uramatsu, M.; Liu, G.; Uramatsu, S.; Zhang, M.; Wang, W.; Nakayama, K.; Manabe, M.; Kodama, H. Different effects of sulfur amino acids on prolidase and prolinase activity in normal and prolidase-deficient human erythrocytes (2007), Clin. Chim. Acta, 375, 129-135.
[Lee 2006] Lee, H.J.; Chen, Y.S.; Chou, C.Y.; Chien, C.H.; Lin, C.H.; Chang, G.G.; Chen, X. Investigation of the dimer interface and substrate specificity of prolyl dipeptidase DPP8 (2006), J. Biol. Chem., 281, 38653-38662.
[Gromova 2006] Gromova, L.V. Effect of phloretin and phloridzin on properties of digestion and absorption in the rat small intestine (2006), J. Evol. Biochem. Physiol., 42, 454-460.
[Aoki 2012] Aoki, A.; Shibata, Y.; Okano, S.; Maruyama, F.; Amano, A.; Nakagawa, I.; Abiko, Y. Transition metal ions induce carnosinase activity in PepD-homologous protein from Porphyromonas gingivalis (2012), Microb. Pathog., 52, 17-24.
[Andreyeva 2019] Andreyeva, E.N.; Ogienko, A.A.; Dubatolova, T.D.; Oshchepkova, A.L.; Kozhevnikova, E.N.; Ivankin, A.V.; Pavlova, G.A.; Kopyl, S.A.; Pindyurin, A.V. A toolset to study functions of Cytosolic non-specific dipeptidase 2 (CNDP2) using Drosophila as a model organism (2019), BMC Genet., 20, 31 .
[Jansen 2015] Jansen, R.S.; Addie, R.; Merkx, R.; Fish, A.; Mahakena, S.; Bleijerveld, O.B.; Altelaar, M.; IJlst, L.; Wanders, R.J.; Borst, P.; van de Wetering, K. N-lactoyl-amino acids are ubiquitous metabolites that originate from CNDP2-mediated reverse proteolysis of lactate and amino acids (2015), Proc. Natl. Acad. Sci. USA, 112, 6601-6606 .